2-demethylmenaquinone-8 + NADPH + H(+) = 2-demethylmenaquinol-8 + NADP(+)
Rhea reaction RHEA:30511

Left side:
- 2-demethylmenaquinone-8: CHEBI:48455; formula C50H70O2, charge 0; SMILES CC(C)=CCC/C(C)=C/CC/C(C)=C/CC/C(C)=C/CC/C(C)=C/CC/C(C)=C/CC/C(C)=C/CC/C(C)=C/CC1=CC(=O)c2ccccc2C1=O
- NADPH [NADPH(4−)]: CHEBI:57783; formula C21H26N7O17P3, charge -4; SMILES NC(=O)C1=CN([C@@H]2O[C@H](COP(=O)([O-])OP(=O)([O-])OC[C@H]3O[C@@H](n4cnc5c(N)ncnc54)[C@H](OP(=O)([O-])[O-])[C@@H]3O)[C@@H](O)[C@H]2O)C=CC1
- H(+) [hydron]: CHEBI:15378; formula H, charge 1; SMILES [H+]
Right side:
- 2-demethylmenaquinol-8: CHEBI:61873; formula C50H72O2, charge 0; SMILES CC(C)=CCC/C(C)=C/CC/C(C)=C/CC/C(C)=C/CC/C(C)=C/CC/C(C)=C/CC/C(C)=C/CC/C(C)=C/Cc1cc(O)c2ccccc2c1O
- NADP(+) [NADP(3−)]: CHEBI:58349; formula C21H25N7O17P3, charge -3; SMILES NC(=O)c1ccc[n+]([C@@H]2O[C@H](COP(=O)([O-])OP(=O)([O-])OC[C@H]3O[C@@H](n4cnc5c(N)ncnc54)[C@H](OP(=O)([O-])[O-])[C@@H]3O)[C@@H](O)[C@H]2O)c1
Reaction SMILES (left to right): CC(C)=CCC/C(C)=C/CC/C(C)=C/CC/C(C)=C/CC/C(C)=C/CC/C(C)=C/CC/C(C)=C/CC/C(C)=C/C/C1=C/C(=O)C2=C(C=CC=C2)C1=O.NC(=O)C1=CN([C@@H]2O[C@H](COP(=O)([O-])OP(=O)([O-])OC[C@H]3O[C@@H](N4C=NC5=C4N=CN=C5N)[C@H](OP(=O)([O-])[O-])[C@@H]3O)[C@@H](O)[C@H]2O)C=CC1.[H+]>>CC(C)=CCC/C(C)=C/CC/C(C)=C/CC/C(C)=C/CC/C(C)=C/CC/C(C)=C/CC/C(C)=C/CC/C(C)=C/CC1=C(\O)C2=C(C=CC=C2)/C(O)=C\1.NC(=O)C1=CC=C[N+]([C@@H]2O[C@H](COP(=O)([O-])OP(=O)([O-])OC[C@H]3O[C@@H](N4C=NC5=C4N=CN=C5N)[C@H](OP(=O)([O-])[O-])[C@@H]3O)[C@@H](O)[C@H]2O)=C1
Status: approved, chemically balanced.
